Transport systems of one family in the Transporter Classification Database (Putative transport proteins).

The nitrosoguanidine resistance protein of 547 aas and 6 or 7 TMSs, SNG1. May function as a N-methyl-N'nitro-N-nitrosoguanidine (MNNG) export permease (Grey et al. 1995).
  Example: SNG1 of Saccharomyces cerevisiae
  Substrates: N-methyl-N'-nitro-N-nitrosoguanidine
  Protein: YJR015W (P47090) - Uncharacterized endoplasmic reticulum membrane protein YJR015W - Saccharomyces cerevisiae (strain ATCC 204508 / S288c) (Baker's yeast) - 6 TMS - Endoplasmic reticulum membrane / Multi-pass membrane protein

Putative nitrosoguanidine resistance protein, SNG1, of 594 aas and 6 TMSs in a 1 + 5 TMS arrangement.
  Example: SNG1 of Phialophora attae
  Protein: XP_018005065.1 - Nitrosoguanidine resistance protein SNG1 - Phialophora attae - 6 TMS

Uncharacterized protein of 734 aas and 6 TMSs in a 1 + 4 + 1 TMS arrangement.
  Example: UP of Kwoniella heveanensis
  Protein: OCF45654.1 - hypothetical protein I317_00557 - Kwoniella heveanensis CBS 569 - 6 TMS

Uncharacterized protein of 617 aas and 6 TMSs in a 1 + 4 + 1 TMS arrangement.
  Example: UP of Fomitiporia mediterranea
  Protein: XP_007269378.1 - hypothetical protein FOMMEDRAFT_159353 - Fomitiporia mediterranea MF3/22 - 6 TMS

Name of this entry: The Nitrosoguanidine Resistance or DUF3533 (NGR) Family (TC 9.B.316).